benphothiamine
Rattus norvegicus, Comparative Toxicogenomics Database, MeSH C013835

Interactions in context:
- [benphothiamine co-treated with Streptozocin] results in increased activity of TKT protein (PMID 12592403)

Effects on cell and tissue processes:
- benphothiamine inhibits the reaction [sodium arsenite results in increased membrane lipid catabolic process], in Aorta, Thoracic (PMID 19943121)
- benphothiamine inhibits the reaction [sodium arsenite results in increased membrane lipid catabolic process], in Serum (PMID 19943121)
- benphothiamine inhibits the reaction [sodium arsenite affects positive regulation of superoxide anion generation], in Aorta, Thoracic (PMID 19943121)
- benphothiamine inhibits the reaction [sodium arsenite inhibits the reaction [Acetylcholine inhibits the reaction [Phenylephrine affects positive regulation of vasoconstriction]]], in Aorta, Thoracic (PMID 19943121)
- benphothiamine inhibits the reaction [Streptozocin results in increased protein kinase C activity], in Retina (PMID 12592403)
- benphothiamine results in decreased response to sodium arsenite, in Aorta, Thoracic, Endothelial Cells (PMID 19943121)
- benphothiamine results in decreased response to sodium arsenite, in Aorta, Thoracic (PMID 19943121)
- benphothiamine results in decreased response to sodium arsenite, in Serum (PMID 19943121)
- benphothiamine inhibits the reaction [Streptozocin results in decreased retina blood vessel maintenance], in Capillaries (PMID 12592403)
- benphothiamine inhibits the reaction [sodium arsenite inhibits the reaction [Acetylcholine affects vasodilation]], in Aorta, Thoracic, Endothelial Cells (PMID 19943121)
